Type: protein
Organism: Homo sapiens

Targets:
- [this protein] stabilizes SMG5 by binding. PMID 16809764
- [this protein] down-regulates the activity of TP53 by deacetylation. PMID 26387755

Regulator: HDAC8
Identifier: Q9BY41
Protein name: Histone deacetylase 8